salutaridine reductase (NADPH)
Rhea reaction RHEA:10108

Enzyme classification: EC 1.1.1.248, salutaridine reductase (NADPH)
Equation: (7S)-salutaridinol + NADP(+) = salutaridine + NADPH + H(+)
Participants:
- (7S)-salutaridinol [(7S)-salutaridinol(1+)]: CHEBI:58463; formula C19H24NO4, charge 1; SMILES COC1=C[C@]23CC[NH+](C)[C@H](Cc4ccc(OC)c(O)c42)C3=C[C@@H]1O
- NADP(+) [NADP(3−)]: CHEBI:58349; formula C21H25N7O17P3, charge -3; SMILES NC(=O)c1ccc[n+]([C@@H]2O[C@H](COP(=O)([O-])OP(=O)([O-])OC[C@H]3O[C@@H](n4cnc5c(N)ncnc54)[C@H](OP(=O)([O-])[O-])[C@@H]3O)[C@@H](O)[C@H]2O)c1
- salutaridine [salutaridinium(1+)]: CHEBI:58061; formula C19H22NO4, charge 1; SMILES COC1=C[C@]23CC[NH+](C)[C@H](Cc4ccc(OC)c(O)c42)C3=CC1=O
- NADPH [NADPH(4−)]: CHEBI:57783; formula C21H26N7O17P3, charge -4; SMILES NC(=O)C1=CN([C@@H]2O[C@H](COP(=O)([O-])OP(=O)([O-])OC[C@H]3O[C@@H](n4cnc5c(N)ncnc54)[C@H](OP(=O)([O-])[O-])[C@@H]3O)[C@@H](O)[C@H]2O)C=CC1
- H(+) [hydron]: CHEBI:15378; formula H, charge 1; SMILES [H+]
Reaction SMILES (left to right): COC1=CC=C2C[C@@H]3C4=C[C@H](O)C(OC)=C[C@]4(CC[NH+]3C)C2=C1O.NC(=O)C1=CC=C[N+]([C@@H]2O[C@H](COP(=O)([O-])OP(=O)([O-])OC[C@H]3O[C@@H](N4C=NC5=C4N=CN=C5N)[C@H](OP(=O)([O-])[O-])[C@@H]3O)[C@@H](O)[C@H]2O)=C1>>COC1=C[C@]23CC[NH+](C)[C@H](CC4=CC=C(OC)C(O)=C42)C3=CC1=O.NC(=O)C1=CN([C@@H]2O[C@H](COP(=O)([O-])OP(=O)([O-])OC[C@H]3O[C@@H](N4C=NC5=C4N=CN=C5N)[C@H](OP(=O)([O-])[O-])[C@@H]3O)[C@@H](O)[C@H]2O)C=CC1.[H+]
Status: approved, chemically balanced.
Gene Ontology function: GO:0047037 salutaridine reductase (NADPH) activity
Cross-references: MetaCyc 1.1.1.248-RXN; KEGG R04697
Comment: Reference: Purification and characterization of salutaridine:NADPH 7-oxidoreductase from Papaver somniferum Gerardy, R.; Zenk, M.H.; Phytochemistry 34, 125-132 (1993).

Enzymes curated in Swiss-Prot (2 proteins, 2 organisms):
- Papaver bracteatum (Great scarlet poppy): SALR, Salutaridine reductase (A4UHT7; experimental; PMID:17337529, PMID:19648114)
- Papaver somniferum (Opium poppy): SALR, Salutaridine reductase (Q071N0; experimental; PMID:16968522, PMID:19648114, PMID:22098111)

Literature: PMID:17337529, PMID:19648114, PMID:16968522
